MNXR196814: ginsenosidase type I

Reaction: D-glucose (MNXM1364061) + (3beta,12beta)-3,12-dihydroxydammar-24-en-20-yl beta-D-glucopyranoside (MNXM1368177) = ginsenoside F2 (MNXM1371025) + H2O (WATER)
Mass and charge balanced.
Compounds:
- D-glucose (MNXM1364061; chebi:4167), C6H12O6, charge 0, SMILES OC[C@H]1OC(O)[C@H](O)[C@@H](O)[C@@H]1O
- (3beta,12beta)-3,12-dihydroxydammar-24-en-20-yl beta-D-glucopyranoside (MNXM1368177; seedM:cpd35012), C36H62O8, charge 0, SMILES CC(C)=CCCC(C)(O[C@@H]1O[C@H](CO)[C@@H](O)[C@H](O)[C@H]1O)[C@H]1CC[C@]2(C)[C@@H]1[C@H](O)C[C@H]1[C@@]3(C)CC[C@H](O)C(C)(C)[C@@H]3CC[C@]12C
- ginsenoside F2 (MNXM1371025; seedM:cpd23237), C42H72O13, charge 0, SMILES CC(C)=CCCC(C)(O[C@@H]1O[C@H](CO)[C@@H](O)[C@H](O)[C@H]1O)[C@H]1CC[C@]2(C)[C@@H]1[C@H](O)C[C@H]1[C@@]3(C)CC[C@H](O[C@@H]4O[C@H](CO)[C@@H](O)[C@H](O)[C@H]4O)C(C)(C)[C@@H]3CC[C@]12C
- H2O (WATER; mnx:WATER), H2O, charge 0, SMILES [H]O[H]
EC numbers: 3.2.1.193 (ginsenosidase type I)

The same reaction in each source database:
- ModelSEED rxn41094: H2O + ginsenoside F2 = D-Glucose + (3beta,12beta)-3,12-dihydroxydammar-24-en-20-yl beta-D-glucopyranoside
